A mathematical model

Component model_parameters
  values: C_A = 57 g per L, C_E = 5.8 g per L
  t = time
  delta_t = 1
Component R_A
  values: H_A = 0.5, gamma = 3.3
  selector(R_A, t + delta_t) = selector(epsilon, t) * exp(gamma * H_A)
Component P_G
  values: P_A = 108.5 mmHg, P_V = 5 mmHg, R_E = 0.0298 mmHg minute per nanoL
  selector(P_G, t + delta_t) = (P_V + P_A * selector(R_E, t) / selector(R_A, t) * selector(C_A, t) / selector(C_E, t)) / ((1 + selector(R_E, t) / selector(R_A, t)) * selector(C_A, t) / selector(C_E, t))
Component phi
  values: epsilon_max = 0.057 mmHg minute per nanoL, psi = 0.02 mmHg minute per nanoL, kappa = 33.6 nanoL per minute cm, D_TGF = 0.1 minute, Na_half = 44 millimolar
  selector(phi, t + delta_t) = epsilon_max - psi / (1 + exp(kappa * selector(Na_M, t - D_TGF) - Na_half))
Component epsilon
  values: omega = 0.2 radian per second, delta = 1, zeta = 0.9
  selector(epsilon, t + delta_t) = (selector(phi, t) + selector(epsilon, t) * (2 * zeta / (omega * delta) + 2 / (omega * delta)^2) - selector(epsilon, t - delta) / (omega * delta)^2) / (1 + 2 * zeta / (omega * delta) + 1 / (omega * delta)^2)
Component pi_G
  pi_G = pi * (C_A + C_E) / 2
Component pi
  values: a = 0.1631 mmHg L per gram, b = 0.00294 mmHg L2 per gram2, C = 58 g per L
  selector(pi, C) = a * C + b * C^2
Component SNGFR
  values: Kf = 2.5 nanoL per minute mmHg, P_BC = 1 mmHg
  SNGFR = Kf * (P_G - (P_BC + pi_G))
Component Na_I
  selector(Na_I, t) = selector(Na_R, t) / 0.67
Component H2O_I
  selector(H2O_I, t) = selector(H2O_R, t) / 0.67
Component H2O_D_M
  selector(H2O_D_M, t) = selector(H2O_D_M, t + delta_t)
Component Na_D_M
  selector(Na_D_M, t) = selector(Na_D_M, t + delta_t)
Component Na_D
  selector(Na_D, t) = selector(Na_M, t) / selector(H2O_M, t + delta_t) * selector(H2O_D, t + delta_t)
Component Na_M
  selector(Na_M, t + delta_t) = selector(H2O_M, t) * (selector(Na_A, t + delta_t) / selector(H2O_A, t) + Na_G)
Component H2O_D
  selector(H2O_D, t + delta_t) = selector(Na_D, t) / selector(Na_D_M, t) * selector(H2O_D_M, t)
Component H2O_M
  selector(H2O_M, t + delta_t) = selector(Na_M, t) / selector(Na_D_M, t) * selector(H2O_D_M, t)
Component Na_A
  selector(Na_A, t + delta_t) = selector(H2O_A, t) / selector(H2O_M_A, t + delta_t) * (selector(Na_M_A, t) - selector(Na_G, t) * selector(H2O_M, t))
Component Na_G
  Na_G = Na_M - Na_A
Component H2O_A
  values: H2O_A = 100
Component H2O_I_IF
  values: H2O_I_IF = 100
Component Na_I_IF
  values: Na_I_IF = 100 g per L
Component Na_M_A
  Na_M_A = Na_M + Na_A
Component H2O_M_A
  H2O_M_A = H2O_M + H2O_A
Component R_ADH
  values: ADH_I = 100 g per L
  R_ADH = log10(ADH_I * 1e+12) / 2
Component R_ALD
  values: ALD_I = 100 g per L
  R_ALD = log10(ALD_I * 1e+11) / 3
Component H2O_R
  H2O_R = R_ADH * (H2O_I - Na_I * H2O_I_IF / Na_I_IF)
Component Na_R
  values: Na_max = 100 g per L
  Na_R = R_ALD * Na_max * Na_I

This is Model Status (CellML model, repository atalagk/CP-openEHR).

Publication: PMID 19414449

This CellML model cannot be opened in COR and it cannot be run in PCEnv due to the use of vectors - something which may be included in the CellML 1.2 specification. The way this model is written it is not ideally suited for expression in CellML. However, we have attempted to describe the model in CellML with the hope that in the future it may be further validated and curated.
ABSTRACT: In this paper, concepts from network automata are adapted and extended to model complex biological systems. Specifically, systems of nephrons, the operational units of the kidney, are modelled and the dynamics of such systems are explored. Nephron behaviour can fluctuate widely and, under certain conditions, become chaotic. However, the behaviour of the whole kidney remains remarkably stable and blood solute levels are maintained under a wide range of conditions even when many nephrons are damaged or lost. A network model is used to investigate the stability of systems of nephrons and interactions between nephrons. More sophisticated dynamics are explored including the observed oscillations in single nephron filtration rates and the development of stable ionic and osmotic gradients in the inner medulla which contribute to the countercurrent exchange mechanism. We have used the model to explore the effects of changes in input parameters including hydrostatic and osmotic pressures and concentrations of ions, such as sodium and chloride. The intrinsic nephron control, tubuloglomerular feedback, is included and the effects of coupling between nephrons are explored in two-, eight- and 72-nephron models.
The original paper reference is cited below:
A computational model for emergent dynamics in the kidney, Moss R, Kazmierczak E, Kirley M, and Harris P, 2009, Philosophical Transactions of the Royal Society A , 367, 2125-40. PubMed ID: 19414449